Arecaidine
KEGG compound C10128

[Properties]
  Formula: C7H11NO2
  Exact mass: 141.0790
  Mol weight: 141.17

[Classification]
  Phytochemical compounds > Alkaloids > Alkaloids derived from nicotinic acid > Pyridine alkaloids

[Cross-references]
  CAS: 499-04-7
  PubChem: 12314
  KNApSAcK: C00002019
  NIKKAJI: J6.114J
